sulfoquinovose degradation I

Source: MetaCyc pathway diagram

Processes:
1. 6-sulfo-D-quinovose => 6-deoxy-6-sulfo-D-fructose
   catalysed by: YihS
2. 6-deoxy-6-sulfo-D-fructose + ATP => 6-deoxy-6-sulfo-D-fructose 1-phosphate + ADP + H+
   catalysed by: YihV
3. 6-deoxy-6-sulfo-D-fructose 1-phosphate => DHAP + 3-sulfolactaldehyde
   catalysed by: YihT
4. H+ + 3-sulfolactaldehyde + NADH => NAD+ + 3-sulfopropanediol
   catalysed by: YihU

Identifier: PWY-7446
